Nitric oxide reduction in Salmonella arizonae (strain ATCC BAA-731 / CDC346-86 / RSK2980)

Class: Nitrogen metabolism

Member: Anaerobic nitric oxide reductase transcription regulator NorR, gene norR (SARI_00132), UniProt A9MFX7
  Function: Required for the expression of anaerobic nitric oxide (NO) reductase, acts as a transcriptional activator for at least the norVW operon. Activation also requires sigma-54.
  Evidence for the pathway: by sequence model
Member: Anaerobic nitric oxide reductase flavorubredoxin, gene norV (SARI_00131), UniProt A9MFX6
  Cofactors: Fe cation, FMN
  Location: Cytoplasm
  Function: Anaerobic nitric oxide reductase; uses NADH to detoxify nitric oxide (NO), protecting several 4Fe-4S NO-sensitive enzymes. Has at least 2 reductase partners, only one of which (NorW, flavorubredoxin reductase) has been identified. NO probably binds to the di-iron center; electrons enter from the NorW at rubredoxin and are transferred sequentially to the FMN center and the di-iron center. Also able to function as an aerobic oxygen reductase.
  Evidence for the pathway: by sequence model
Member: Nitric oxide reductase FlRd-NAD(+) reductase, gene norW (SARI_00130), UniProt A9MFX5, EC 1.18.1.-
  2 reduced [nitric oxide reductase rubredoxin domain] + NAD(+) + H(+) = 2 oxidized [nitric oxide reductase rubredoxin domain] + NADH [RHEA:42960]
  Cofactors: FAD
  Location: Cytoplasm
  Function: One of at least two accessory proteins for anaerobic nitric oxide (NO) reductase. Reduces the rubredoxin moiety of NO reductase.
  Evidence for the pathway: by sequence model
